An enzyme

Reaction:
* 4-aminobutanal + NAD+ + H2O = 4-aminobutanoate + NADH + 2 H+

Reactions in KEGG:
* 3-Aminopropanal + NAD+ + H2O <=> beta-Alanine + NADH + H+ (R00904)
* 5-Aminopentanal + NAD+ + H2O <=> 5-Aminopentanoate + NADH + H+ (R12215)
* 4-Aminobutyraldehyde + NAD+ + H2O <=> 4-Aminobutanoate + NADH + H+ (R02549)

Substrates:
* 4-aminobutanal; NAD+; H2O

Products:
* 4-aminobutanoate; NADH; H+

Pathways:
* Lysine degradation (map00310)
* Arginine and proline metabolism (map00330)
* beta-Alanine metabolism (map00410)
* Metabolic pathways (map01100)
* Microbial metabolism in diverse environments (map01120)

The enzyme described above: aminobutyraldehyde dehydrogenase
EC 1.2.1.19
Class: Oxidoreductases > Acting on the aldehyde or oxo group of donors > With NAD+ or NADP+ as acceptor
Systematic name: 4-aminobutanal:NAD+ 1-oxidoreductase
Also called: gamma-guanidinobutyraldehyde dehydrogenase (ambiguous); ABAL dehydrogenase; 4-aminobutyraldehyde dehydrogenase; 4-aminobutanal dehydrogenase; gamma-aminobutyraldehyde dehydroganase; 1-pyrroline dehydrogenase; ABALDH; YdcW

Comment:
* The enzyme from some species exhibits broad substrate specificity and has a marked preference for straight-chain aldehydes (up to 7 carbon atoms) as substrates [9]. The plant enzyme also acts on 4-guanidinobutanal (cf. EC 1.2.1.54 gamma-guanidinobutyraldehyde dehydrogenase). As 1-pyrroline and 4-aminobutanal are in equilibrium and can be interconverted spontaneously, 1-pyrroline may act as the starting substrate. The enzyme forms part of the arginine-catabolism pathway [8] and belongs in the aldehyde dehydrogenase superfamily [9].

Orthologs:
* aminobutyraldehyde dehydrogenase (prr, K00137): E. coli patD

History:
* EC 1.2.1.19 created 1965, modified 1989 (EC 1.5.1.35 created 2006, incorporated 2007)

References:
* Callewaert DM et al. Purification and properties of 4-aminobutanal dehydrogenase from a Pseudomonas species. J Biol Chem 249:1737-41 (1974) PMID:4817964
* Jakoby WB. Aldehyde dehydrogenases. In: Boyer PD, Lardy H, Myrback K (eds). The Enzymes. 2nd ed. Vol. 7. New York: Academic Press; 1963. p. 203-221.
* JAKOBY WB and FREDERICKS J. Pyrrolidine and putrescine metabolism: gamma-aminobutyraldehyde dehydrogenase. J Biol Chem 234:2145-50 (1959) PMID:13673029
* Matsuda H and Suzuki Y. gamma-Guanidinobutyraldehyde Dehydrogenase of Vicia faba Leaves. Plant Physiol 76:654-657 (1984) PMID:16663901
* Yorifuji T et al. 4-Aminobutyraldehyde and 4-guanidinobutyraldehyde dehydrogenases for arginine degradation in Pseudomonas putida. Agric Biol Chem 50:2009-2016 (1986)
* Prieto-Santos MI et al. A pathway for putrescine catabolism in Escherichia coli. Biochim Biophys Acta 880:242-4 (1986) PMID:3510672
* Prieto MI et al. Properties of gamma-aminobutyraldehyde dehydrogenase from Escherichia coli. Biochimie 69:1161-8 (1987) PMID:3129020
* Samsonova NN et al. Identification of Escherichia coli K12 YdcW protein as a gamma-aminobutyraldehyde dehydrogenase. FEBS Lett 579:4107-12 (2005) PMID:16023116
* Gruez A et al. Crystal structure and kinetics identify Escherichia coli YdcW gene product as a medium-chain aldehyde dehydrogenase. J Mol Biol 343:29-41 (2004) PMID:15381418
